One subsystem of Richards2016 - Genome-scale metabolic reconstruction of Methanococcus maripaludis (iMR539) (BioModels BIOMD0000001099), a genome-scale metabolic model of Methanococcus maripaludis: 9 reactions and 7 genes.

1. 7,8-didemethyl-8-hydroxy-5-deazariboflavin synthetase
   H2O + 2 NADP + 4--1-D-Ribitylamino-5-aminouracil + p-hydroxyphenylpyruvate ⇌ 2 H+ + 2 NADPH + NH3 + Oxalate + 7,8-didemethyl-8-hydroxy-5-deazariboflavin  (cytosol)
   Genes: MMP0876 and MMP0056

2. LPPG:Fo 2-phospho-L-lactate transferase
   7,8-didemethyl-8-hydroxy-5-deazariboflavin + lactyl-(2)-diphospho-(5')-guanosine ⇌ GMP + Coenzyme_F420-0[c0]  (cytosol)
   Genes: MMP0404

3. gamma-F420-0:gamma-L-glutamate ligase
   GTP + L-Glutamate + Coenzyme_F420-0[c0] ⇌ H+ + Phosphate + GDP + Coenzyme_F420-1[c0]  (cytosol)
   Genes: MMP0937

4. gamma-F420-1:gamma-L-glutamate ligase
   GTP + L-Glutamate + Coenzyme_F420-1[c0] ⇌ H+ + Phosphate + Coenzyme F420 + GDP  (cytosol)
   Genes: MMP0937

5. gamma-F420-2:gamma-L-glutamate ligase
   GTP + L-Glutamate + Coenzyme F420 ⇌ H+ + Phosphate + GDP + Coenzyme_F420-3[c0]  (cytosol)
   Genes: MMP0170

6. (S)-lactaldehyde:NAD+ oxidoreductase, EC 1.2.1.21, 1.2.1.22
   H2O + NAD + L-Lactaldehyde ⇌ 2 H+ + NADH + L-Lactate  (cytosol)
   Genes: MMP1487

7. 2-phospho-L-lactate synthase
   GTP + L-Lactate ⇌ H+ + GDP + 2-phospho-L-lactate  (cytosol)

8. LPPG synthetase
   H+ + GTP + 2-phospho-L-lactate ⇌ PPi + lactyl-(2)-diphospho-(5')-guanosine  (cytosol)
   Genes: MMP0117

9. Hydroxypyruvaldehyde phosphate reductase
   NADH + Hydroxypyruvaldehyde phosphate ⇌ NAD + Glyceraldehyde3-phosphate  (cytosol)

Genes: MMP0876, MMP0056, MMP1487, MMP0117, MMP0404, MMP0937, MMP0170

Subsystem: Coenzyme F420 Biosynthesis